MNXR202875: reaction in the MetaNetX namespace

Reaction: 3 reduced [NADPH--hemoprotein reductase] + silphinene + 3 O2 = 3 oxidized [NADPH--hemoprotein reductase] + silphinene-15-oate + 4 H2O
Not balanced or not checked.

The same reaction in each source database:
- Rhea 78675: silphinene + 3 reduced [NADPH--hemoprotein reductase] + 3 O2 = silphinene-15-oate + 3 oxidized [NADPH--hemoprotein reductase] + 4 H2O + 4 H(+)
